Organism: Pseudomonas aeruginosa PAO1
Source: RegPrecise 3
Regulator type: Transcription factor
Size: 1 genes in 1 operons
Method: comparative genomics reconstruction; positions are relative to the first gene's start codon

Regulated operons:
Operon PF00583
  Site: AAATGGTCTG-(13)-AATTGGTGGG-(6)-CAAGCCATTA at -133 (score 13)
  PF00583 (PA4166): acetyltransferase, GNAT family

Regulon: PdxR regulon
Biological process: Pyridoxine/pyridoxal homeostasis
Regulator family: GntR/MocR
Regulator locus tag: PA4165
Regulog: PdxR - Pseudomonadaceae
